# EML1
Organism: Homo sapiens
Identifier: O00423
Protein name: Echinoderm microtubule-associated protein-like 1

Regulation collected from pathway and interaction resources:
Binding partners, no direction known: ISG20L2 [HPRD, IntAct, SPIKE; PMID 16189514, 19060904, 17145710]; TUBB3 [BioGRID, HINT; PMID 24706829, 25740311, 33961781]

Intercellular roles and location: intracellular, transmembrane